Reaction: NAD+ + L-Lysine <-> NADH + H+ + NH3 + 1,2-Didehydropiperidine-2-carboxylate (SABIO-RK)
Pathways: Nitrogen metabolism
KEGG Reaction: R00445